Organism: Homo sapiens
Source: OmniPath curated transcription factor targets

Targets, with the resources that list them (17):
- RAG2 (recombination activating 2): CollecTRI, DoRothEA, ExTRI, GEREDB, TRRUST; PMID 15713121
- SP1 (Sp1 transcription factor): CollecTRI, DoRothEA, TRRUST; PMID 20335021
- PTGS2 (prostaglandin-endoperoxide synthase 2): CollecTRI, DoRothEA, ExTRI, TRRUST; PMID 17483309, 22898640, 9710122
- CRYAB (crystallin alpha B): CollecTRI, DoRothEA, ExTRI, GEREDB, TRRUST; PMID 17723105
- TP53 (tumor protein p53): CollecTRI, DoRothEA, TRRUST; PMID 20335021
- IL1B (interleukin 1 beta): CollecTRI, DoRothEA, ExTRI, TRRUST; PMID 14630716, 15901130
- BRCA1 (BRCA1 DNA repair associated): CollecTRI, DoRothEA, ExTRI, TRRUST; PMID 12640109, 16007157
- CDH1 (cadherin 1): CollecTRI, DoRothEA, ExTRI, TRRUST; PMID 22276142
- CDC25A (cell division cycle 25A): ARACNe-GTEx, CollecTRI, DoRothEA, ExTRI, GEREDB, TRRUST; PMID 19633359, 22249617
- POU1F1 (POU class 1 homeobox 1): CollecTRI, DoRothEA, TRRUST; PMID 22199144
- INSR (insulin receptor): CollecTRI, DoRothEA, ExTRI, GEREDB, TRRUST; PMID 11156965, 12665574, 16707431, 17434141, 17510394, 20335021, 20975707, 22355763
- XPA (XPA, DNA damage recognition and repair factor): CollecTRI, DoRothEA, ExTRI, TRRUST; PMID 17616660
- CD44 (CD44 molecule (IN blood group)): CollecTRI, DoRothEA, ExTRI, GEREDB, NTNU.Curated, TRRUST; PMID 10657993, 15901130
- KL (klotho): CollecTRI, DoRothEA, ExTRI, TRRUST; PMID 15378028
- TWIST1 (twist family bHLH transcription factor 1): CollecTRI, DoRothEA, ExTRI, NTNU.Curated, TRRUST; PMID 22276142
- SLC2A3 (solute carrier family 2 member 3): CollecTRI, DoRothEA, ExTRI, SIGNOR, TRRUST; PMID 22706202
- CXCL1 (C-X-C motif chemokine ligand 1): CollecTRI, CytReg, DoRothEA, ExTRI, TRRUST; PMID 11112786, 7479086

Transcription factor: HMGA1 (high mobility group AT-hook 1)
